GLMP (Homo sapiens): relations recorded in Comparative Toxicogenomics Database
Pathway Commons computed the links between genes from records about chemicals. Many just mean that two genes share a chemical or a treatment in the cited papers.

GLMP has its expression controlled by NOG [PMID 27188386]; PIK3CA [PMID 20453058].
GLMP is affected by 17beta-estradiol [PMID 31614463]; 17beta-hydroxy-5alpha-androstan-3-one [PMID 29581250]; Lactic Acid [PMID 30851411]; N(alpha)-methyl-L-tryptophan [PMID 31054353]; Resveratrol [PMID 19167446]; T-2 toxin [PMID 31863870]; aristolochic acid A [PMID 33212167]; atrazine [PMID 22378314]; bisphenol A [PMID 25181051, 27685785, 29275510, 33221593, 35479511]; cadmium atom [PMID 24376830, 35301059]; cadmium dichloride [PMID 21457566]; cisplatin [PMID 27392435]; coumestrol [PMID 19167446]; cyclosporin A [PMID 20106945]; dorsomorphin [PMID 27188386]; ethyl methanesulfonate [PMID 23649840]; formaldehyde [PMID 23649840]; hydroquinone [PMID 31256213]; isobutanol [PMID 29432896]; methyl methanesulfonate [PMID 23649840]; methylmercury chloride [PMID 23179753, 27188386]; paracetamol [PMID 29067470]; quercetin [PMID 21632981]; silicon dioxide [PMID 25895662]; sunitinib [PMID 31533062].
GLMP is affected by thimerosal [PMID 27188386]; valproic acid [PMID 23179753, 24383497, 26272509, 27188386].